Ortholog: L-sorbose 1-phosphate reductase
KEGG ortholog K19956
Symbol: sorE
EC: 1.1.1.-

[Reactions catalysed]
Sorbitol 6-phosphate + NADP+ <=> Sorbose 1-phosphate + NADPH + H+ (R03234)

[Pathways]
Fructose and mannose metabolism (map00051)
Metabolic pathways (map01100)

[Genes in model organisms]
Escherichia coli K-12 MG1655: yggP

[Cross-references]
COG: COG1063

[References]
Wehmeier UF and Lengeler JW. Sequence of the sor-operon for L-sorbose utilization from Klebsiella pneumoniae KAY2026. Biochim Biophys Acta 1208:348-51 (1994) PMID:7947968
